# Phenoxybenzamine hydrochloride (USP)
KEGG drug D00507
Also called: Dibenzyline (TN)

## Properties
* Formula: C18H22ClNO. HCl
* Exact mass: 339.1157
* Mol weight: 340.28

## Efficacy
* Antihypertensive, Vasodilator, alpha-Adrenergic receptor antagonist

## Diseases
* Hypertension

## Targets
* ADRA1
* ADRA2

## Pathways of the targets
* Neuroactive ligand-receptor interaction (hsa04080)
* Vascular smooth muscle contraction (hsa04270)

## Class
* Cardiovascular agent
* DG01466  Adrenergic receptor antagonist
* DG01465  alpha-Adrenergic receptor antagonist

## Classification
* Anatomical Therapeutic Chemical (ATC) classification > C CARDIOVASCULAR SYSTEM > C04 PERIPHERAL VASODILATORS > C04A PERIPHERAL VASODILATORS > C04AX Other peripheral vasodilators > C04AX02 Phenoxybenzamine
* USP drug classification > Cardiovascular Agents > Alpha-adrenergic Blocking Agents > Phenoxybenzamine
* Drug groups > Cardiovascular agent > DG01466  Adrenergic receptor antagonist > DG01465  alpha-Adrenergic receptor antagonist > DG00285  Phenoxybenzamine
* Target-based classification of drugs > G Protein-coupled receptors > Rhodopsin family > Adrenaline > ADRA1
* Target-based classification of drugs > G Protein-coupled receptors > Rhodopsin family > Adrenaline > ADRA2

## Comment
* Same as: C07436
* ATC code: C04AX02
* Chemical structure group: DG00285
* Product (DG00285): D00507<US>

## Cross-references
* CAS: 63-92-3
* PubChem: 7847573
* ChEBI: 8078
* LigandBox: D00507
* J-GLOBAL: J231.277H
